long-chain-acyl-CoA---trehalose acyltransferase
EC 2.3.1.279
Class: Transferases > Acyltransferases > Transferring groups other than aminoacyl groups
Systematic name: long-chain-fatty acyl-CoA:alpha,alpha-trehalose 2-acyltransferase
Also called: papA3 (gene name)

## Reaction
- a long-chain-fatty acyl-CoA + alpha,alpha-trehalose = a 2-(long-chain-fatty acyl)-trehalose + CoA

## Reactions in KEGG
- Long-chain acyl-CoA + alpha,alpha-Trehalose <=> 2-(Long-chain-fatty acyl)-trehalose + CoA (R12287)

## Substrates
- long-chain-fatty acyl-CoA; alpha,alpha-trehalose

## Products
- 2-(long-chain-fatty acyl)-trehalose; CoA

## Comment
- The enzyme, characterized from the bacterium Mycobacterium tuberculosis, participates in the biosynthesis of polyacyltrehalose (PAT), a pentaacylated, trehalose-based glycolipid found in the cell wall of pathogenic strains. The enzyme catalyses two successive activities - it first transfers an acyl (often palmitoyl) group to position 2, followed by the transfer of a mycolipenyl group to position 3 (see EC 2.3.1.278, mycolipenoyl-CoA---2-(long-chain-fatty acyl)-trehalose mycolipenoyltransferase).

## Orthologs
- mycolipenoyl-CoA---2-(long-chain-fatty acyl)-trehalose mycolipenoyltransferase / long-chain-acyl-CoA---trehalose acyltransferase (papA3, K23156)

## History
- EC 2.3.1.279 created 2018

## References
- Hatzios SK et al. PapA3 is an acyltransferase required for polyacyltrehalose biosynthesis in Mycobacterium tuberculosis. J Biol Chem 284:12745-51 (2009) PMID:19276083
